# Interferons
Organism: Homo sapiens
Source: HGNC, mainclass

Members (21):
IFNA10, IFNA13, IFNA14, IFNA16, IFNA17, IFNA2, IFNA21, IFNA4, IFNA5, IFNA6, IFNA7, IFNA8, IFNB1, IFNE, IFNG, IFNK, IFNL1, IFNL2, IFNL3, IFNL4, IFNW1